Pathway figure: Over-expression of a cyanobacterial gene for 1-deoxy-d-xylulose-5-phosphate synthase in the chloroplast of Chlamydomonas reinhardtii perturbs chlorophyll: carotenoid ratios
Paper: Over-expression of a cyanobacterial gene for 1-deoxy-d-xylulose-5-phosphate synthase in the chloroplast of Chlamydomonas reinhardtii perturbs chlorophyll: carotenoid ratios. Umaima Al Hoqani, et al. J King Saud Univ Sci. 2022 Aug;34(6):None-None. PMC9329130, F1
Candidate Homo sapiens genes, from OCR of the figure and alias matching: C3, CS, KLHL27

Caption: Overview of terpenoid biosynthetic pathway in the chloroplast of C. reinhardtii. The plastidic MEP pathway begins with the condensation of pyruvate and D-glyceraldehyde 3-phosphate (G3P) leading to the formation of isopentenyl pyrophosphate (IPP) and its isomer dimethylallyl pyrophosphate (DMAPP). The condensation of DMAPP with one or more IPP units leads to the formation of the following direct precursors; geranyl pyrophosphate (GPP), farnesyl pyrophosphate (FPP), and geranylgeranyl pyrophosphate (GGPP). The introduced additional copy of the gene is indicated by +, whereas the potential flux increase of the corresponding IPP and DMAPP is presented by ↑↑. The subsequent effect on downstream metabolites to be investigated is indicated by??. Dashed arrows indicate a number of steps are involved but are not shown. Abbreviations: DXS, 1-deoxy-d-xylulose-5-phosphate synthase; DXP, 1-deoxy-d-xylulose 5-phosphate; IDI, isopentenyl diphosphate isomerase; SPPs solanesyl diphosphate synthase; PSY, phytoene synthase and GGR, geranylgeranyl reductase.
